Oxyquinoline
Homo sapiens, Comparative Toxicogenomics Database, MeSH D015125

Oxyquinoline results in decreased expression of mRNA:
- ABCG5, ACAD11, ACAT2, ACSL3, ACY1, ADH4, ADM, ADSS1, AGA, AMDHD1, ANGPTL8, ANKRD37, APBB2, AQP3, ARHGAP44, ARRDC3, ATP6V0A2, BHLHE40, BMP2K, CARNMT1, CCDC18, CCNE2, CDC6, CDC7, CDC73, CDH1, CDO1, CENPK, CENPS, CHAC2, CLGN, CLHC1, CMTR2, CPA6, CSAD, CSTA, CYP24A1, CYP51A1, DDIT4, DHFR2, DMXL1, DNAJB9, DNAJC3, E2F8, EED, EFCAB7, EOGT, ESM1, ETNPPL, FAM13A, FAM13C, FAM241A, FDPS, FERRY3, FOS, FRK, GATA6, GDAP1, GINS4, GOLGA8A, GPX8, GUF1, H2BC8, HAL, HAMP, HAUS3, HEATR3, HECTD2, HEY1, HILPDA, HIRA, HMGCR, HMOX1, ID3, IFT70B, IGFBP3, IL6ST, INHBE, INTU, IRAK1BP1, KBTBD8, KCTD18, LEAP2, LGALS3, LINC00597, LIPG, LOX, MACF1, MALAT1, MANF, MASTL, MFSD8, MIGA1, MIXL1, MSMO1, MT1F, MT1G, NAP1L5, NEIL3, OLFML3, PABPC1L, PAQR3, PCK1, PCOLCE2, PDGFRL, PDK1, PDP2, PFKFB3, PIGW, PLAC8, PLIN2, PLP1, PPP1R3C, PPP3R1, PRORSD1P, PTCD2, QPCT, RABGAP1L, RADX, REEP3, RNFT1, RPGRIP1L, SDF2L1, SENP5, SERPINE1, SGK2, SLC16A6, SLC22A3, SLC30A1, SLC30A10, SLC35B3, SLC35D1, SLC51A, SLF1, SMIM13, SPA17, SPAG4, SPC25, SPIN4, SRD5A3, STIL, TEX9, TIMM8A, TM7SF2, TMEM116, TMEM128, TUBA1A, TUBE1, USP43, ZBTB8A (PMID 21632981)
- ZFP69B, ZWINT (PMID 21632981)

Oxyquinoline results in increased expression of mRNA:
- AKR1B10, AKR1C1, AKR1C2, ALDH1L1, AMOT, ANKRD1, APRG1, ARG1, ARG2, AZGP1, BPIFB2, CCN1, CDKN1A, CHST15, CREBRF, CYGB, DEPP1, DRAM1, DSE, EMP3, EPS8L3, ETV4, FILIP1L, FNIP2, FRY, FXYD1, G6PC1, GBP2, GCKR, GRB7, HIVEP2, IGFBP1, ISX, KYAT1, LCN15, NDRG1, NUPR1, OSGIN1, PALLD, PGC, PLK2, PLPPR1, PPP1R16A, PTCHD4, PTMS, RBM24, RGCC, RSL1D1, SERPINA7, SLCO4A1, SNHG29, SORBS3, SPON2, SRXN1, SSUH2, STOM, SULT2A1, THAP2, TMCC1, TNFAIP3, TNFSF10, TTR, TTYH3, TXNIP, TYMSOS, UBD, UTRN, YPEL3, ZBTB38 (PMID 21632981)
- LIF (PMID 26198647)
- NFE2L2 (PMID 26862668)

Oxyquinoline results in increased expression of protein:
- F3 (PMID 25569083)
- HSPA1A (PMID 16239242)

Oxyquinoline affects the localization of protein:
- HSPA1A, HSPA8 (PMID 16239242)

Oxyquinoline affects the expression of mRNA:
- TUBB1 (PMID 21632981)

Interactions in context:
- ABCB5 gene SNP affects the susceptibility to Oxyquinoline (PMID 25622337)
- [Copper binds to Oxyquinoline] which results in increased phosphorylation of EGFR protein (PMID 18346929)
- KATNAL1 gene SNP affects the susceptibility to Oxyquinoline (PMID 25622337)
- Oxyquinoline inhibits the reaction [PABPN1 protein mutant form binds to PABPN1 protein mutant form] (PMID 16239242)
- UGT2B15 protein results in increased metabolism of Oxyquinoline (PMID 7835232)

Effects on cell and tissue processes:
- [aristolochic acid I affects cellular metabolic process] which results in increased abundance of Oxyquinoline, in Kidney, Cell Line (PMID 33212167)
- CYP2A6 mRNA promotes the reaction [Oxyquinoline results in increased negative regulation of cell population proliferation], in HEK293 Cells (PMID 29555536)
- Oxyquinoline results in increased negative regulation of cell population proliferation, in HEK293 Cells (PMID 29555536)
